# CHTOP-ERH-PRMT1-PRMT5-WDR77 complex

Organism: Homo sapiens
Source: CORUM
Cell line: HEK293FT cells, GB2 cells
Purification: anti tag coimmunoprecipitation
Reference: PMID 25284789

The CHTOP-methylosome complex associated with 5hmC (5-hydroxymethylcytosine) methylates H4R3 and transactivates cancer-related genes.

Subunits (5):
- PRMT5 (protein arginine methyltransferase 5): Protein arginine N-methyltransferase 5
- CHTOP (chromatin target of PRMT1): Chromatin target of PRMT1 protein
- WDR77 (WD repeat domain 77): Methylosome protein WDR77
- PRMT1 (protein arginine methyltransferase 1): Protein arginine N-methyltransferase 1
- ERH (ERH mRNA splicing and mitosis factor): Enhancer of rudimentary homolog

Synonyms: CHTOP-methylosome complex; CHTOP-methylosome complex, 5-hydroxymethylcytosine associated
Functions: cytosine binding; regulation of DNA-templated transcription; histone H4R3 methyltransferase activity
Disease: 5hmC (5-hydroxymethylcytosine) serves as a recruitment signal for theCHTOP-methylosome complex, which in turn methylates H4R3and thereby activates the transcription of genes required for glioblastomagenesis.
